molybdopterin biosynthesis

Organisms with evidence: Arabidopsis thaliana col, Escherichia coli K-12 substr. MG1655, Homo sapiens, Staphylococcus aureus aureus N315, Thermus thermophilus HB8
Source: MetaCyc

Steps:
1. S-adenosyl-L-methionine + GTP + a reduced unknown electron carrier => (8S)-3',8-cyclo-7,8-dihydroguanosine 5'-triphosphate + L-methionine + 5'-deoxyadenosine + an oxidized unknown electron carrier + H+ (EC 4.1.99.22; RXN-8340)
   enzyme: GTP 3',8'-cyclase, gene not recorded (protein MoaA monomer); cofactors: a [4Fe-4S] iron-sulfur cluster
   enzyme: GTP 3',8'-cyclase [Arabidopsis thaliana], encoded by Cnx2 (At2g31955)
   enzyme: GTP 3',8'-cyclase [Escherichia coli], encoded by moaA (b0781); located in cytosol
   enzyme: GTP 3',8'-cyclase [Staphylococcus aureus], encoded by moaA
2. (8S)-3',8-cyclo-7,8-dihydroguanosine 5'-triphosphate => cyclic pyranopterin phosphate + diphosphate (EC 4.6.1.17; RXN-17809)
   enzyme: cyclic pyranopterin monophosphate synthase [Escherichia coli], encoded by moaC (b0783); located in cytosol
   enzyme: cyclic pyranopterin monophosphate synthase [Arabidopsis thaliana], encoded by Cnx3 (At1g01290)
   enzyme: cyclic pyranopterin monophosphate synthase [Thermus thermophilus], encoded by moaC (Q5SHE1)
3. L-cysteine + a [molybdopterin synthase sulfurtransferase]-L-cysteine => L-alanine + a [molybdopterin synthase sulfurtransferase]-S-sulfanyl-L-cysteine (EC 2.8.1.7; RXN-22698)
   enzyme: L-cysteine desulfurase, gene not recorded
4. a small subunit of molybdopterin synthase + ATP + H+ => a carboxy-adenylated [small subunit of molybdopterin synthase] + diphosphate (EC 2.7.7.80; RXN-11361)
   enzyme: molybdopterin-synthase adenylyltransferase [Homo sapiens], encoded by MOCS3 (O95396)
   enzyme: molybdopterin-synthase adenylyltransferase [Escherichia coli], encoded by moeB (b0826); located in cytosol
   enzyme: molybdopterin-synthase adenylyltransferase [Pyrococcus furiosus], encoded by moeB2 (Q8U1C8)
5. a carboxy-adenylated [small subunit of molybdopterin synthase] + a [molybdopterin synthase sulfurtransferase]-S-sulfanyl-L-cysteine + a reduced unknown electron carrier => a thiocarboxylated [small subunit of molybdopterin synthase] + a [molybdopterin synthase sulfurtransferase]-L-cysteine + AMP + an oxidized unknown electron carrier + H+ (EC 2.8.1.11; RXN-12473)
   enzyme: molybdopterin synthase sulfurtransferase [Escherichia coli], encoded by ynjE (b1757); located in periplasm (sensu Gram-negative Bacteria)
   enzyme: molybdopterin synthase sulfurtransferase [Homo sapiens], encoded by MOCS3 (O95396)
   follows step 3
6. cyclic pyranopterin phosphate + 2 thiocarboxylated [small subunit of molybdopterin synthase] + H2O => molybdopterin + 2 small subunit of molybdopterin synthase + 4 H+ (EC 2.8.1.12; RXN-8342)
   enzyme: molybdopterin synthase [Arabidopsis thaliana], encoded by Cnx6 (At2g43760), Cnx7
   enzyme: molybdopterin synthase [Escherichia coli], encoded by moaE (b0785); located in cytosol
   enzyme: molybdopterin synthase [Homo sapiens], encoded by MOCS2 (O96033) + MOCS2 (O96007), MOCS2 (O96033;O96007)
   enzyme: molybdopterin synthase [Escherichia coli], encoded by moaD
   follows step 2, 1

Genes (13): Cnx2, moaA, moaC, Cnx3, MOCS3, moeB, moeB2, ynjE, Cnx6, moaE, MOCS2, Cnx7, moaD

Identifier: PWY-6823
Pathway class: Molybdenum-Containing Cofactor Biosynthesis
Linked pathways: molybdopterin -> molybdenum cofactor biosynthesis
Expected taxonomic range: Archaea; Bacteria; Eukaryota
References: PMID 11459846, 7890743, 10823911, 12590921, 15306815, 15504727, 16636046, 12147719, 16234918, 16784786, 9421926, 17198377, 8514782, 8514783, 1587808, 14761975, 11554796, 16669776, 9341109, 7836363

Summary:
General Background

The transition element molybdenum (Mo) has been long known as an essential micronutrient across the kingdoms of plants, animals, fungi and bacteria. However, molybdate itself is catalytically inactive and, with the exception of bacterial nitrogenase, needs to be activated through complexation by a special cofactor. There are several molybdenum cofactors, including molybdopterin (MPT), guanylyl molybdenum cofactor (MGD), cytidylyl molybdenum cofactor, or others [PMID 1587808].

The chemical nature and biosynthesis of molybdenum cofactors have been investigated in detail in bacteria [PMID 7836363, 8514783, 8514782, 1587808, 14761975] and plants [PMID 16669776, 16784786, 12147719, 16234918, 9421926]. All of the different cofactors are synthesized from molybdopterin (MPT). The variability of the molybdenum cofactors found in bacteria is achieved by the attachment of GMP, AMP, IMP, or CMP to the phosphate group of MPT.

The MPT structure is conserved in all organisms and it has been demonstrated that its biosynthesis is preserved in bacteria and plants alike. It is produced from GTP via cyclic pyranopterin phosphate (precursor Z) in two steps catalyzed by cyclic pyranopterin monophosphate synthase and molybdopterin synthase [PMID 7890743].

About This Pathway

The small subunits of MPT synthases from different organisms (such as the bacterial MoaD protein) contain a double glycine motif at the C terminus. The free carboxylate group of the terminal glycine is activated by an accessory protein (MoeB in bacteria, MOCS3 in humans and Cnx5 in plants) to a carboxy-adenylate form, which is then sulfurylated by the action of two sulfurtransferase, one of which is a rhodanese, resulting in a thiocarboxylate. Each small subunit in the complex donates the sulfur atom of the thiocarboxylate to cyclic pyranopterin phosphate, resulting in formation of molybdopterin [PMID 11459846].

The insertion of Mo into molybdopterin, forming the biologically active prosthetic group, is catalyzed in eukaryotes by a multifunctional two-domain protein. The protein first activates molybdopterin to molybdopterin adenine dinucleotide [PMID 15504727, 9341109, 11554796, 12590921, 10823911] and then inserts molybdate into the cofactor in a step that involves AMP cleavage [PMID 16636046, 15504727]. In a somewhat analogous manner, in Escherichia coli the MoeA protein mediates ligation of Mo to molybdopterin while the MogA protein enhances this process in an ATP-dependent manner [PMID 17198377].

The insertion of Mo coincides with the release of copper bound to the molybdopterin dithiolate sulfur [PMID 15306815] which seems to play a more stabilizing role of MPT-AMP than being actively involved in Mo insertion [PMID 16636046].

The main differences between the prokaryotic and eukaryotic pathways are at the enzyme level. Some of the eukaryotic enzymes are fusion proteins with two functional domains, each catalyzing a different step in the pathway, while the bacterial proteins are single domain enzymes and catalyze only a single step.
